SLC27A4, solute carrier family 27 (fatty acid transporter), member 4 (Homo sapiens)
============================================================

Lipid-related gene in the LIPID MAPS Proteome Database (LMP006294). Gene ID 10999. UniProt Q6P1M0.

Synonyms: ACSVL4; FATP4; IPS
Map Location: 9q34.11
EC Number: 6.2.1.-
Summary: This gene encodes a member of a family of fatty acid transport proteins, which are involved in translocation of long-chain fatty acids cross the plasma membrane. This protein is expressed at high levels on the apical side of mature enterocytes in the small intestine, and appears to be the principal fatty acid transporter in enterocytes. Clinical studies suggest this gene as a candidate gene for the insulin resistance syndrome. Mutations in this gene have been associated with ichthyosis prematurity syndrome. [provided by RefSeq, Apr 2010]
Disease: Ichthyosis prematurity syndrome (IPS) [MIM
Function: Involved in translocation of long-chain fatty acids (LFCA) across the plasma membrane. Appears to be the principal fatty acid transporter in small intestinal enterocytes. Plays a role in the formation of the epidermal barrier. Required for fat absorption in early embryogenesis. Has acyl-CoA ligase activity for long-chain and very-long-chain fatty acids (VLCFAs). Indirectly inhibits RPE65 via substrate competition and via production of VLCFA derivatives like lignoceroyl-CoA. Prevents light-induced degeneration of rods and cones (By similarity).
Similarity: Belongs to the ATP-dependent AMP-binding enzyme family.
Subcellular Location: Membrane ; Multi-pass membrane protein . Endoplasmic reticulum membrane .
Tissue Specificity: Expressed at highest levels in brain, testis, colon and kidney. Expressed at medium levels in heart and liver, small intestine and stomach. Expressed at low levels in peripheral leukocytes, bone marrow, skeletal muscle and aorta. Expressed in adipose tissue.
KEGG pathways: Fat digestion and absorption; PPAR signaling pathway
Reactome pathways: Transport of fatty acids
GO function: fatty acid transporter activity (TAS); long-chain fatty acid-CoA ligase activity (IDA); nucleotide binding (IEA); very long-chain fatty acid-CoA ligase activity (IEA)
GO process: fatty acid transport (TAS); lipid metabolic process (TAS); long-chain fatty acid import (IDA); long-chain fatty acid metabolic process (IDA); long-chain fatty acid transport (TAS); medium-chain fatty acid transport (IEA); response to nutrient (IEA); skin development (IEA); transmembrane transport (TAS); transport (TAS); very long-chain fatty acid catabolic process (IEA)
GO component: brush border membrane (IEA); endoplasmic reticulum membrane (IDA); integral component of membrane (IEA); membrane (IDA); microvillus (IEA); plasma membrane (TAS)
Domains: AMP-binding enzyme C-terminal domain; AMP-binding, conserved site; AMP-dependent synthetase/ligase; Lipocalin family conserved site